Homocystinuria-Megaloblastic Anemia Due to Defect in Cobalamin Metabolism, cblG Complementation Type
Source: PathBank, through Pathway Commons. Organism: Homo sapiens.
Genes (19): AHCY, AMD1, BHMT, CBS, CHDH, CTH, DNMT1, IL4I1, MARS1, MAT2A, MAT2B, MSRB2, MSRB3, MTAP, MTFMT, MTHFR, MTR, SHMT1, SRM
Small molecules (37): (6R)-5,10-methylenetetrahydrofolate(2-); 10-formyltetrahydrofolic acid; 2-oxobutanoic acid; 4-methylthio-2-oxobutanoic acid; 5'-S-methyl-5'-thioadenosine; 5,6,7,8-tetrahydrofolic acid; 5-methyltetrahydrofolic acid; ATP; L-cystathionine; L-cysteine; L-homoserine; L-methionine; L-serine; N,N-dimethylglycine; NAD(+); NADH; S-adenosyl-L-homocysteine; S-adenosyl-L-methionine; S-adenosylmethioninamine; S-methyl-5-thio-alpha-D-ribose 1-phosphate; acceptor; adenosine; adenosine 5'-monophosphate; ammonia; choline; diphosphate(4-); electron donor; glycine; glycine betaine; homocysteine; hydrogen peroxide; methionine S-oxide; phosphate(3-); putrescine; sarcosine; spermidine; water
The pairs below are inferred automatically from reactions and complexes. Any citations are for those, not for the pair itself.

Relations between its molecules:
- AHCY catalyses a step that precedes the step catalysed by BHMT [PMID 2596825, 8798461, 9281325, 9586999, 12590576, 18457970 and 1 more]; CBS [PMID 681363, 1711890, 6456763, 7305945, 9586999, 10052942 and 4 more]; MTR [PMID 2407589, 2596825, 8968736, 8968737, 9013615, 9586999 and 3 more].
- AMD1 catalyses a step that precedes the step catalysed by SRM [PMID 2069720, 2460457, 8343131, 10029540, 11583147].
- BHMT catalyses a step that precedes the step catalysed by CBS, IL4I1, MTR; MARS1 [PMID 8798461, 11714285, 18457970]; MAT2A, MAT2B [PMID 8798461, 9175157, 9281325, 10514445, 10644686, 12163696 and 1 more].
- CBS catalyses a step that precedes the step catalysed by BHMT; CTH [PMID 681363, 6456763, 10052942, 10212249, 11524006, 19261609 and 1 more].
- Each of MAT2A, MAT2B catalyses a step that precedes the step catalysed by AMD1 [PMID 2460457, 9175157, 10029540, 10514445, 10644686, 11583147 and 1 more].
- MTAP catalyses a step that precedes the step catalysed by IL4I1, MARS1, MAT2A, MAT2B.
- MTFMT catalyses a step that precedes the step catalysed by SHMT1.
- MTHFR catalyses a step that precedes the step catalysed by MTR [PMID 2383427, 2407589, 9013615, 11929966, 29891918].
- MTR catalyses a step that precedes the step catalysed by IL4I1; MARS1 [PMID 2407589, 8968737, 9013615, 10978155, 11714285]; MAT2A, MAT2B [PMID 2407589, 8968736, 8968737, 9013615, 9175157, 10514445 and 3 more]; SHMT1 [PMID 2407589, 8505317, 8611185, 8968736, 9013615, 9038835].
- SHMT1 catalyses a step that precedes the step catalysed by CBS [PMID 681363, 8505317, 19531479]; MAT2A, MAT2B; MTHFR [PMID 2383427, 7726158, 8505317, 9753690, 11929966, 29891918].
- SRM catalyses a step that precedes the step catalysed by MTAP [PMID 2069720, 2543672, 2730590, 3091600, 6785752, 8343131 and 3 more].
- acceptor is consumed under control of CHDH [PMID 23906661].
- choline is consumed under control of CHDH [PMID 12951056, 14429690, 15321791, 23906661].
- water is consumed under control of MAT2A, MAT2B.
- S-adenosyl-L-methionine is consumed under control of AMD1 [PMID 2460457]; DNMT1 [PMID 1594447].
- ATP is consumed under control of MARS1, MAT2A, MAT2B.
- glycine is consumed under control of DNMT1.
- Each of S-adenosylmethioninamine, putrescine is consumed under control of SRM.
- Each of (6R)-5,10-methylenetetrahydrofolate(2-), NADH is consumed under control of MTHFR.
- 10-formyltetrahydrofolic acid is consumed under control of MTFMT.
- 5-methyltetrahydrofolic acid is consumed under control of MTR [PMID 8968736, 9013615].
- L-homoserine is consumed under control of CBS.
- L-methionine is consumed under control of IL4I1, MARS1, MAT2A, MAT2B, MSRB2, MSRB3.
- S-adenosyl-L-homocysteine is consumed under control of AHCY [PMID 2596825, 12590576, 26974671].
- L-serine is consumed under control of CBS; SHMT1 [PMID 8505317, 8611185, 9038835].
- homocysteine is consumed under control of BHMT, CBS; MTR [PMID 20532609].
- L-cystathionine is consumed under control of BHMT; CTH [PMID 10212249, 10727430, 15189131, 19261609].
- 5'-S-methyl-5'-thioadenosine is consumed under control of MTAP [PMID 2543672, 3091600, 6785752, 8687427, 16000004, 22464254].
- glycine betaine is consumed under control of BHMT [PMID 8798461, 9281325, 18230605, 18457970, 23665415].
- phosphate(3-) is consumed under control of MTAP.
- 5,6,7,8-tetrahydrofolic acid is consumed under control of SHMT1.
- Each of acceptor, choline is used to produce electron donor, glycine betaine.
- water is used to produce S-adenosyl-L-methionine, diphosphate(4-), phosphate(3-).
- S-adenosyl-L-methionine is used to produce sarcosine [PMID 10843803, 11810299]; S-adenosylmethioninamine; S-adenosyl-L-homocysteine [PMID 1528988, 1594447, 1847521, 1965190, 2001229, 2403362 and 29 more].
- ATP is used to produce S-adenosyl-L-methionine, adenosine 5'-monophosphate, diphosphate(4-), phosphate(3-).
- glycine is used to produce S-adenosyl-L-homocysteine, sarcosine [PMID 10843803, 11810299].
- Each of S-adenosylmethioninamine, putrescine is used to produce 5'-S-methyl-5'-thioadenosine, spermidine.
- (6R)-5,10-methylenetetrahydrofolate(2-) is used to produce 5-methyltetrahydrofolic acid [PMID 1119805, 2383427]; NAD(+).
- 10-formyltetrahydrofolic acid is used to produce 5,6,7,8-tetrahydrofolic acid.
- 5-methyltetrahydrofolic acid is used to produce L-methionine [PMID 8968736, 9013615]; 5,6,7,8-tetrahydrofolic acid.
- L-homoserine is used to produce L-cystathionine.
- L-methionine is used to produce 4-methylthio-2-oxobutanoic acid, S-adenosyl-L-methionine, ammonia, diphosphate(4-), hydrogen peroxide, methionine S-oxide, phosphate(3-); adenosine 5'-monophosphate [PMID 911815, 1874447, 1998498, 2176490, 2785919, 3170595 and 23 more].
- S-adenosyl-L-homocysteine is used to produce adenosine [PMID 2596825, 12590576]; homocysteine.
- NADH is used to produce 5-methyltetrahydrofolic acid, NAD(+).
- L-serine is used to produce water; (6R)-5,10-methylenetetrahydrofolate(2-), glycine [PMID 8505317, 8611185, 9038835]; L-cystathionine [PMID 681363, 9790750].
- homocysteine is used to produce 5,6,7,8-tetrahydrofolic acid, L-cystathionine, L-methionine, N,N-dimethylglycine, water.
- L-cystathionine is used to produce homocysteine; L-cysteine [PMID 10727430, 15189131]; 2-oxobutanoic acid [PMID 10212249, 19261609].
- Each of 5'-S-methyl-5'-thioadenosine, phosphate(3-) is used to produce L-methionine, S-methyl-5-thio-alpha-D-ribose 1-phosphate.
- glycine betaine is used to produce L-methionine, N,N-dimethylglycine [PMID 9281325].
- 5,6,7,8-tetrahydrofolic acid is used to produce (6R)-5,10-methylenetetrahydrofolate(2-), glycine.
- AHCY controls production of adenosine [PMID 1711890, 2596825, 7305945, 9586999, 12590576, 18769049]; homocysteine [PMID 18487201].
- AMD1 controls production of S-adenosylmethioninamine.
- BHMT controls production of L-methionine, N,N-dimethylglycine [PMID 9281325]; homocysteine.
- CBS controls production of water; L-cystathionine [PMID 10052942, 11524006].
- CHDH controls production of electron donor, glycine betaine.
- CTH controls production of L-cysteine [PMID 10727430, 15189131]; 2-oxobutanoic acid [PMID 6456763, 10212249, 11578145, 16037612, 16444005, 19261609].
- DNMT1 controls production of sarcosine; S-adenosyl-L-homocysteine [PMID 1594447].
- IL4I1 controls production of ammonia, hydrogen peroxide [PMID 17356132]; 4-methylthio-2-oxobutanoic acid.
- MARS1 controls production of adenosine 5'-monophosphate, diphosphate(4-).
- Each of MAT2A, MAT2B controls production of S-adenosyl-L-methionine, diphosphate(4-), phosphate(3-).
- Each of MSRB2, MSRB3 controls production of methionine S-oxide.
- MTAP controls production of L-methionine, S-methyl-5-thio-alpha-D-ribose 1-phosphate.
- MTFMT controls production of 5,6,7,8-tetrahydrofolic acid.
- MTHFR controls production of 5-methyltetrahydrofolic acid [PMID 7647779, 9719624]; NAD(+).
- MTR controls production of L-methionine [PMID 8968736, 9013615]; 5,6,7,8-tetrahydrofolic acid.
- SHMT1 controls production of glycine [PMID 627563, 8505317, 8611185, 9038835]; (6R)-5,10-methylenetetrahydrofolate(2-) [PMID 8505317, 8611185, 9038835].
- SRM controls production of spermidine; 5'-S-methyl-5'-thioadenosine [PMID 2069720, 2730590, 8343131].
- acceptor reacts with choline.
- water reacts with ATP, L-methionine.
- S-adenosyl-L-methionine reacts with glycine [PMID 10843803, 11810299].
- ATP reacts with L-methionine.
- S-adenosylmethioninamine reacts with putrescine.
- (6R)-5,10-methylenetetrahydrofolate(2-) reacts with NADH.
- 5-methyltetrahydrofolic acid reacts with homocysteine.
- L-homoserine reacts with L-serine.
- L-serine reacts with 5,6,7,8-tetrahydrofolic acid, homocysteine.
- homocysteine reacts with glycine betaine.
- 5'-S-methyl-5'-thioadenosine reacts with phosphate(3-).
- Found in complexes with one another: MAT2A, MAT2B [PMID 14681455, 25075345].